Increase, CNS Neural cell death leads to Decrease, sox10
Key event relationship 3057, AOP-Wiki
Upstream event: Increase, CNS Neural cell death
Downstream event: Decrease, sox10

Part of:
- Neuron defect induced early behavioral change (AOP 471)